Organisms with evidence: Zea mays, Glycine max, Arabidopsis thaliana, Hordeum vulgare
Source: PlantCyc 17.0

Steps:
1. 2-cis-abscisate + a reduced [NADPH-hemoprotein reductase] + dioxygen => 8'-hydroxyabscisate + an oxidized [NADPH-hemoprotein reductase] + H2O (EC 1.14.14)
   enzyme: abscisic acid 8'-hydroxylase [Arabidopsis thaliana], encoded by CYP707A2 (AT2G29090); evidence: PMID 16543410, 15064374, 15044947, 21414645. Note: The Arabidopsis thaliana gene CYP707A2 was recombinantly expressed in both insect cells using a baculovirus system and yeast. In the case of the yeast expression system, the enzyme encoded by the gene, a cytochrome P450 oxidoreductase, was shown to catalyze the hydroxylation of (+)-ABA but not its enantiomer (-)-ABA. Interestingly, the catalytic activity could not be detected in the insect cell microsomal preparations. The authors of this study postulated that the failure to catalyze the reaction might be the result of the instability of the CYP707A2 protein whose spectral analysis only detected the inactive form with the 420-nm Soret absorption peak. Several lines of evidence indicate that CYP707A2 also produces neophaseate via 9'-hydroxyabscisate from 2-cis-abscisate as an side-product, hence exhibits abscisic acid 9'-hydroxylase activity. First, the amount of neophaseate is severely reduced in a ΔCYP707a1a3 double mutant which also shows a dramatic reduction of phaseic acid. Furthermore, CYP707A2 is inhibited by the P450 inhibitor uniconazole-P which prevents both the generation of phaseic acid and neophaseate but both are not affected by another P450 inhibitor tebuconazole which is specific for 14α-demethylases. Finally, in vitro assays with CYP707A2 heterologously expressed in yeast demonstrated the conversion of 2-cis-abscisate to neophaseate via 9'-hydroxyabscisate in addition to its abscisic acid 8'-hydroxylation activity.
   enzyme: abscisic acid 8'-hydroxylase [Arabidopsis thaliana], encoded by CYP707A1 (AT4G19230); evidence: PMID 15044947, 15064374, 16543410. Note: The Arabidopsis thaliana gene CYP707A1 was recombinantly expressed in both insect cells using a baculovirus system and yeast. In both cases, the activity of the enzyme was studied using microsomal preparations. The enzyme was shown to catalyze the hydroxylation of (+)-ABA but not its enantiomer (-)-ABA [PMID 15064374, 15044947]. The expression of CYP707A1 in Arabidopsis plants was shown to be stimulated by application of ABA. The CYP707A1 protein is an NADPH-dependent P450 oxidoreductase. Mutation of the highly conserved cysteine residue (Cys411Ala) in the motif 'PFGNGTHSCPG' led to the complete abolition of the production of PA. Note: in the yeast expression system, the direct product of the P450 oxidation reaction, 8'-hydroxy-ABA, was not detected; the product of the reaction is phaseic acid, the product of the spontaneous cyclization of 8'-hydroxy-ABA).
   enzyme: abscisic acid 8'-hydroxylase [Arabidopsis thaliana], encoded by CYP707A4 (AT3G19270); evidence: PMID 15044947, 15064374. Note: The Arabidopsis thaliana gene CYP707A4 was recombinantly expressed in both insect cells using a baculovirus system and yeast. In both cases, the activity of the enzyme was studied using microsomal preparations. The enzyme was shown to catalyze the hydroxylation of (+)-ABA but not its enantiomer (-)-ABA [PMID 15064374, 15044947].
   enzyme: abscisic acid 8'-hydroxylase [Hordeum vulgare], encoded by ABA8'OH-1; evidence: PMID 16507085. Note: A Hordeum vulgare gene sharing high sequence similarity with Arabidopsis thaliana ABA 8'-hydroxylases was isolated from barley embryos. The gene was expressed in yeast. Its activity was assayed and shown to catalyze the 8'-hydroxylation of ABA into PA.
   enzyme: abscisic acid 8'-hydroxylase [Arabidopsis thaliana], encoded by CYP707A3 (AT5G45340); evidence: PMID 15044947, 15064374. Note: The Arabidopsis thaliana gene CYP707A3 was recombinantly expressed in both insect cells using a baculovirus system and yeast. In both cases, the activity of the enzyme was studied using microsomal preparations. The enzyme was shown to catalyze the hydroxylation of (+)-ABA but not its enantiomer (-)-ABA [PMID 15064374, 15044947]. The expression of CYP707A3 in Arabidopsis plants was shown to be stimulated by application of ABA, gibberellic acid or brassinolide. The CYP707A3 protein is an NADPH-dependent P450 oxidoreductase. CYP707A3 was shown to catalyze the 8'-hydroxylation of ABA, but not the isomarization of 8-OH-ABA to PA. Note: in the yeast expression system, the direct product of the P450 oxidation reaction, 8'-hydroxy-ABA, was not detected; the product of the reaction is phaseic acid, the product of the spontaneous cyclization of 8'-hydroxy-ABA).
2. 8'-hydroxyabscisate => phaseic acid (spontaneous)
3. phaseic acid + a reduced two electron carrier => dihydroxyphaseic acid + an oxidized electron carrier (EC 1.1.1)
   no enzyme is linked to this step in the database

Genes (5): CYP707A2, CYP707A1, CYP707A4, ABA8'OH-1, CYP707A3

The pathway described above is: abscisic acid degradation to phaseic acid

Identifier: PWY-5271
Pathway class: Abscisic Acid Degradation
Expected taxonomic range: Magnoliopsida
References: PMID 16665897, 19426499, 12466103, 15862093, 15064374, 15044947, 9808729

Summary:
General Information: The plant hormone abscisic acid (ABA) is involved in the regulation of several crucial physiological and developmental processes in plants, as well as in the adaptative responses to environmental stresses. The regulation of these processes hinges on the size of the bioactive ABA pool. This pool is thought to be maintained through a finely tuned equilibrium between ABA biosynthesis and catabolism. Among the ABA catabolic pathways, the 8'-hydroxylation pathway leading to the formation of phaseic acid (this pathway) appears to be the major regulation point. Phaseic acid (PA) and its derivative dihydrophaseic acid (DPA) are inactive forms of the hormone. About this pathway: The inactivation of ABA to PA involves two steps: the 8'-hydroxylation of ABA to 8'-hydroxy-ABA (8'-OH-ABA) which is in turn converted to PA. Several cytochrome P450 monooxygenases have been described in the literature that can catalyze the conversion of ABA to 8'-OH-ABA [PMID 9808729, 15064374, 15044947]. So far, these enzymes have demonstrated a requirement for NADPH as electron donor [PMID 15044947, 15064374]. A certain amount of doubt remains as to whether the conversion of 8'-OH-ABA to phaseic acid occurs spontaneously or is the result of an enzymatic activity: indeed, although the reaction appears to occur quickly in vitro, the reaction might require an enzyme in vivo.
